SPMAP2 (Homo sapiens): relations recorded in Comparative Toxicogenomics Database
Pathway Commons computed the links between genes from records about chemicals. Many just mean that two genes share a chemical or a treatment in the cited papers.

SPMAP2 is affected by 17beta-estradiol [PMID 31614463]; CGP 52608 [PMID 28238834]; N(alpha)-methyl-L-tryptophan [PMID 31054353]; aristolochic acid A [PMID 33212167]; benzo[a]pyrene [PMID 27901495]; bisphenol F [PMID 31601247]; cisplatin [PMID 27392435]; fulvestrant [PMID 31601247]; nickel atom [PMID 14575637]; trichostatin A [PMID 14575637, 28542535].
SPMAP2 is in a complex with RORA.